A KEGG ortholog group

Pathways
- Wnt signaling pathway (map04310)

Functional classification
- KEGG Orthology (KO) > Brite Hierarchies > Protein families: genetic information processing > Transcription factors
- Transcription factors > Eukaryotic type > Zinc finger > CXXC CpG-binding proteins

This ortholog is Dvl-binding protein IDAX.
KEGG ortholog K03344
Symbol: IDAX

Genes in model organisms
- Homo sapiens (human): CXXC4
- Mus musculus (house mouse): Cxxc4
- Rattus norvegicus (rat): Cxxc4
- Danio rerio (zebrafish): cxxc4, LOC100330136
